Enzyme: lysine N-acetyltransferase
EC 2.3.1.32
Class: Transferases > Acyltransferases > Transferring groups other than aminoacyl groups
Systematic name: acetyl-phosphate:L-lysine N6-acetyltransferase
Also called: lysine acetyltransferase; acetyl-phosphate:L-lysine 6-N-acetyltransferase

[Reaction]
- acetyl phosphate + L-lysine = phosphate + N6-acetyl-L-lysine

[Reactions in KEGG]
- Acetyl phosphate + L-Lysine <=> Orthophosphate + N6-Acetyl-L-lysine (R01620)

[Substrates]
- acetyl phosphate; L-lysine

[Products]
- phosphate; N6-acetyl-L-lysine

[Pathways]
- Lysine degradation (map00310)
- Metabolic pathways (map01100)

[History]
- EC 2.3.1.32 created 1972

[References]
- PAIK WK and KIM S. ENZYMIC SYNTHESIS OF EPSILON-N-ACETYL-L-LYSINE. Arch Biochem Biophys 108:221-9 (1964) PMID:14240571
